Relations of Homo sapiens ATXN3 in Comparative Toxicogenomics Database, through Pathway Commons
Gene-to-gene relations here were derived automatically, often by joining two papers through a shared chemical. They need not mean that one gene acts on the other.

ATXN3 has its expression controlled by NOG [PMID 27188386]; PIK3CA [PMID 20453058]; PPARA [PMID 19710929].
ATXN3 has its state changed by CA1 [PMID 17300980, 23720494]; EGF [PMID 1502195, 17300980]; HSPA1B [PMID 16513158, 17300980]; IFNA1 [PMID 16005709, 17300980]; IFNA13 [PMID 16005709, 17300980]; IFNG [PMID 17300980, 19306086]; IL1A [PMID 1502195, 9278552, 17300980]; IL1B [PMID 1502195, 17300980]; IL6 [PMID 16513158, 17300980, 20471814, 21333594]; LEP [PMID 10965932, 17300980]; MCOLN1 [PMID 17300980, 20864526]; MIR182 [PMID 17300980, 22045813]; MIR183 [PMID 17300980, 22045813]; MIR96 [PMID 17300980, 22045813]; NBDY [PMID 17300980, 23720494]; NGB [PMID 17300980, 19154338]; PPCDC [PMID 17300980, 23720494]; PSEN1 [PMID 17300980, 21239495]; SLC11A2 [PMID 17300980, 19306086]; SLC30A1 [PMID 17300980, 18615482]; SLC30A2 [PMID 17065149, 17126599, 17300980, 17349999, 19494234, 19496757]; SLC30A3 [PMID 17300980, 17349999]; SLC30A5 [PMID 17234632, 17300980]; SLC30A8 [PMID 16984975, 17300980]; SLC39A1 [PMID 11301334, 12888280, 14525987, 15322118, 17126599, 17300980 and 1 more].
ATXN3 has its state changed by SLC39A4 [PMID 12801924, 14709598, 15322118, 17126599, 17202136, 17300980]; SLC39A6 [PMID 12839489, 17126599, 17300980, 18272141]; SLC39A8 [PMID 17300980, 18390834]; TF [PMID 1375080, 2308257, 8782865, 17300980]; TNF [PMID 7532385, 16513158, 17300980, 19306086]; TRPM7 [PMID 17300980, 30770447]; TRPV5 [PMID 17300980, 23968883]; TRPV6 [PMID 17300980, 21146870].
ATXN3 is affected by (-)-demecolcine [PMID 23649840]; (-)-epigallocatechin 3-gallate [PMID 22079256]; 17beta-hydroxy-17-methylestra-4,9,11-trien-3-one [PMID 16751804]; 5-aza-2'-deoxycytidine [PMID 23300844]; Aluminum [PMID 17300980]; L-BMAA [PMID 29098664]; L-serine [PMID 29098664]; Lactic Acid [PMID 30851411]; Resveratrol [PMID 17885668, 23557933]; Salinomycin [PMID 19682730]; Vitamin E [PMID 19244175]; Zinc deficiency [PMID 17300980]; acrolein [PMID 32845096]; aflatoxin B1 [PMID 21641981, 22100608]; aristolochic acid A [PMID 33212167]; benzo[a]pyrene [PMID 27901495]; bisphenol A [PMID 31601247, 34947998, 36232920]; cisplatin [PMID 23300844, 27392435]; cocaine [PMID 12629581]; colforsin daropate hydrochloride [PMID 16751804]; copper(II) sulfate [PMID 19549813]; dicrotophos [PMID 28302478]; dinophysistoxin 1 [PMID 28939011]; disulfiram [PMID 31378764]; dorsomorphin [PMID 27188386].
ATXN3 is affected by doxorubicin [PMID 29803840]; ethyl methanesulfonate [PMID 23649840]; formaldehyde [PMID 23649840]; methyl methanesulfonate [PMID 23649840]; methylmercury chloride [PMID 28001369]; okadaic acid [PMID 28939011]; ozone [PMID 32845096]; perfluorooctane-1-sulfonic acid [PMID 27153767]; phenylmercury acetate [PMID 26272509, 27188386]; pirinixic acid [PMID 19710929]; potassium chromate [PMID 22079256]; quercetin [PMID 21632981]; rotenone [PMID 18191903]; sodium arsenite [PMID 34032870]; tert-butyl hydroperoxide [PMID 15336504]; valproic acid [PMID 23179753, 24935251, 25192806, 26272509, 27188386, 28001369].